Relations of Homo sapiens TRPC1 in PhosphoSitePlus, through Pathway Commons

TRPC1 has its phosphorylation controlled by PRKG1 [PMID 25139746].